Wnt/Beta-catenin signaling pathway in the pathogenesis and treatment of multiple myeloma (review)
The role of Wnt/β-catenin signaling pathway in the pathogenesis and treatment of multiple myeloma (review). Yuxia Yuan, et al. Am J Transl Res. 2021;13(9):9932-9949. PMC8507016, F3

Wnt/β-catenin pathway is closely related to myeloma microenvironment. The activation of Wnt signaling in osteoblasts regulates the interaction of multiple cell growth factors (Wnt3a, Wnt5a, Wnt10b, Wnt16 and IL-6) with the bone marrow microenvironment. DKK protein, SFRPs, sclerosin and Wif1 secreted by MM cells antagonize Wnt signal. Identically, other molecules, such as TGF-β, IL-7 and CCL3, also block Wnt signaling. LGR4/R-spondings can activate Wnt signal via protecting LGR4-expressing MM cells against secreted Wnt antagonists.

Candidate Homo sapiens genes, from OCR of the figure and alias matching: IL7, CCL3, LGR4, IL6
